Reaction: NADP+ + Prephenate <-> H+ + NADPH + CO2 + 3-(4-Hydroxyphenyl)pyruvate (SABIO-RK)
Pathways: Biosynthesis of amino acids; Biosynthesis of secondary metabolites; Metabolic pathways; Phenylalanine, tyrosine and tryptophan biosynthesis
KEGG Reaction: R01730
MetaNetX Reaction: MNXR146108
Rhea Reaction: 21641
MetaCyc Reaction: PREPHENATE-DEHYDROGENASE-NADP+-RXN

Arabidopsis thaliana: arogenate dehydrogenase (NADP+) (EC 1.3.1.78), TYRAAT2 (Q9LMR3). Source: Purification and kinetic analysis of the two recombinant arogenate dehydrogenase isoforms of Arabidopsis thaliana (PMID 12354106).
  Prephenate + NADP+ => CO2 + H+ + 3-(4-Hydroxyphenyl)pyruvate + NADPH; rate law Michaelis-Menten; recombinant; pH 7.5, 25 °C; Km(Prephenate) 0.0017 ± 0.0072 M, kcat 3.4 ± 0.7 s^-1, kcat/Km(Prephenate) 200 ± 70 M^-1 s^-1, concentration(Prephenate) 0 to 0.017 M
Vigna radiata: prephenate dehydrogenase (NADP+) (EC 1.3.1.13). Source: Enzymology of l-Tyrosine Biosynthesis in Mung Bean (Vigna radiata [L.] Wilczek) (PMID 16661043).
  NADP+ + Prephenate => CO2 + NADPH + H+ + 3-(4-Hydroxyphenyl)pyruvate; tissue seedling; pH 7.5, 37 °C; Km(NADP+) 1.4e-05 M, concentration(Prephenate) 0.00025 M, concentration(NADP+) 0 to 0.0005 M
  NADP+ + Prephenate => CO2 + NADPH + H+ + 3-(4-Hydroxyphenyl)pyruvate; tissue seedling; pH 7.5, 37 °C; concentration(NADP+) 0.0005 M, concentration(Prephenate) 0 to 0.00025 M, Km(Prephenate) 7.7e-05 M
  NADP+ + Prephenate => H+ + 3-(4-Hydroxyphenyl)pyruvate + CO2 + NADPH; tissue seedling; inhibited by p-Hydroxymercuribenzoate